Relations of Homo sapiens RNF31 in Comparative Toxicogenomics Database, through Pathway Commons
This database curates links between chemicals and genes. Its gene-to-gene pairs are inferred by rule, often only because both genes are linked to the same chemical, so the cited papers may not show a direct effect.

RNF31 changes the state of IL6 [PMID 34416243]; TNF [PMID 12721308, 12887920, 34416243].
RNF31 controls expression of TNFAIP3 [PMID 34416243].
RNF31 has its expression controlled by INS [PMID 28628672].
RNF31 is affected by 2-methylcholine [PMID 21179406]; 3-isobutyl-1-methyl-7H-xanthine [PMID 28628672]; CGP 52608 [PMID 28238834]; FR900359 [PMID 37730182]; Licochalcone B [PMID 33647349]; N-benzyloxycarbonyl-L-leucyl-L-leucyl-L-leucinal [PMID 34416243]; acrolein [PMID 32699268]; acrylamide [PMID 32763439]; aflatoxin B1 [PMID 27153756]; alpha-pinene [PMID 32699268]; benzene [PMID 15929907]; bisphenol F [PMID 28628672]; copper(II) sulfate [PMID 19549813]; dexamethasone [PMID 28628672]; doxorubicin [PMID 29803840]; indometacin [PMID 28628672]; ivermectin [PMID 32959892]; lipopolysaccharide [PMID 34416243]; ozone [PMID 32699268, 35430440]; trichostatin A [PMID 28542535]; valproic acid [PMID 29154799]; volatile organic compound [PMID 32699268].
RNF31 is in a complex with RORA.